Notch/SKP2/CDK pathway model
Notch1 modulates timing of G1-S progression by inducing SKP2 transcription and p27Kip1 degradation. Leonor M. Sarmento, et al. J Exp Med. 2005 Jul 4;202(1):157-168. PMC2212905, F9

Notch/SKP2/CDK pathway model. (A) In basal conditions, mitogen stimulation promotes reentry into the cell cycle by inducing SKP2 expression, which in turn, mediates p21Cip1 and p27Kip1 degradation. (B) Activation of Notch by its physiologic ligands synergies with mitogen stimulation and enforces SKP2 transcription, leading to increased degradation of p21Cip1 and p27Kip1 and to enhanced G1-S transition.

Possible Homo sapiens genes, matched automatically to the figure's text: NOTCH1, NOTCH2, NOTCH3, NOTCH4, RBPJ, SKP2, UXT, CDKN1A, TCEAL1, NSG1, H3P16, IFI27, PSMD9, ZNRD2, DCTN6, TMED7, H3P23, CDKL1, CDKL2, CDKL3, CDKL4, CDKL5, CDK3, CDK4, CDK5, CDK6, CDK7, CDK8, CDK9, CDK10, CDK11A, CDK11B, CDK12, CDK13, CDK14, CDK15, CDK16, CDK17, CDK18, CDK19, CDK20, CDK1, CDK2
